4-nitrophenethyl bromide
Rattus norvegicus, Comparative Toxicogenomics Database, MeSH C110057

Interactions in context:
- GSTT2 protein results in increased metabolism of 4-nitrophenethyl bromide (PMID 12054768)
